One subsystem of rhto, a genome-scale metabolic model of Rhodotorula toruloides: 54 reactions and 32 genes.

reaction | equation | compartment | EC | gene rule | PMID
2-methylcitrate synthase | H2O + oxaloacetate + propionyl-CoA -> 2-methylcitrate + coenzyme A + H+ | mitochondrion | 2.3.3.1 | RHTO_06406 or RHTO_06409 | -
2-oxo-4-methyl-3-carboxypentanoate decarboxylation | (2S)-2-isopropyl-3-oxosuccinate + H+ -> 4-methyl-2-oxopentanoate + carbon dioxide | mitochondrion | 2.6.1.42 | RHTO_05760 or RHTO_08045 | -
leucine transaminase | 2-oxoglutarate + L-leucine <-> 4-methyl-2-oxopentanoate + L-glutamate | mitochondrion | 2.6.1.42 | RHTO_05760 or RHTO_08045 | -
acteylornithine transaminase | 2-acetamido-5-oxopentanoate + L-glutamate -> 2-oxoglutarate + N(2)-acetyl-L-ornithine | mitochondrion | 2.6.1.11 | RHTO_07003 | -
isoleucine transaminase | 2-oxoglutarate + L-isoleucine <-> (S)-3-methyl-2-oxopentanoate + L-glutamate | mitochondrion | 2.6.1.42 | RHTO_05760 or RHTO_08045 | -
aspartate transaminase | L-glutamate + oxaloacetate -> 2-oxoglutarate + L-aspartate | mitochondrion | 2.6.1.1 | RHTO_01027 | -
L-alanine transaminase | 2-oxoglutarate + L-alanine <-> L-glutamate + pyruvate | mitochondrion | 2.6.1.2 | RHTO_04103 | -
N-acteylglutamate synthase | acetyl-CoA + L-glutamate -> coenzyme A + H+ + N-acetyl-L-glutamate | mitochondrion | 2.3.1.1, 2.3.1.35 | RHTO_05134 | -
acetylglutamate kinase | ATP + N-acetyl-L-glutamate -> ADP + N-acetyl-L-gamma-glutamyl phosphate | mitochondrion | 1.2.1.38, 2.7.2.8 | RHTO_01392 | -
N-acetyl-g-glutamyl-phosphate reductase | H+ + N-acetyl-L-gamma-glutamyl phosphate + NADPH -> 2-acetamido-5-oxopentanoate + NADP(+) + phosphate | mitochondrion | 1.2.1.38, 2.7.2.8 | RHTO_01392 | -
isocitrate dehydrogenase | isocitrate + NADP(+) -> 2-oxoglutarate + carbon dioxide + NADPH | mitochondrion | 1.1.1.42 | RHTO_04315 | -
L-erythro-4-hydroxyglutamate:2-oxoglutarate aminotransferase | 2-oxoglutarate + erythro-4-hydroxy-L-glutamic acid -> 4-hydroxy-2-oxoglutarate + L-glutamate | mitochondrion | 2.6.1.1 | RHTO_01027 | -
ornithine transacetylase | L-glutamate + N(2)-acetyl-L-ornithine -> N-acetyl-L-glutamate + ornithine | mitochondrion | 2.3.1.1, 2.3.1.35 | RHTO_05134 | -
valine transaminase, mitochondiral | 2-oxoglutarate + L-valine <-> 3-methyl-2-oxobutanoate + L-glutamate | mitochondrion | 2.6.1.42 | RHTO_05760 or RHTO_08045 | -
2-isopropylmalate synthase | 3-methyl-2-oxobutanoate + acetyl-CoA + H2O -> 2-isopropylmalate + coenzyme A + H+ | mitochondrion | 2.3.3.13 | RHTO_03109 | -
homocitrate synthase | 2-oxoglutarate + acetyl-CoA + H2O -> coenzyme A + H+ + homocitrate | mitochondrion | 2.3.3.14 | RHTO_06979 | -
2-methylcitrate dehydratase | homocitrate <-> but-1-ene-1,2,4-tricarboxylic acid + H2O | mitochondrion | 4.2.1.36 | RHTO_05318 | -
homoacontinate hydratase | but-1-ene-1,2,4-tricarboxylic acid + H2O <-> homoisocitrate | mitochondrion | 4.2.1.36 | RHTO_00539 or RHTO_05318 or RHTO_08030 | -
homoisocitrate dehydrogenase | homoisocitrate + NAD -> 2-oxoadipic acid + carbon dioxide + H+ + NADH | mitochondrion | 1.1.1.87 | RHTO_01289 or RHTO_01290 or RHTO_04315 or RHTO_06717 | -
2-aceto-2-hydroxybutanoate synthase | 2-oxobutanoate + H+ + pyruvate -> (S)-2-acetyl-2-hydroxybutanoate + carbon dioxide | mitochondrion | 2.2.1.6 | (RHTO_03988 and RHTO_03298) or RHTO_03298 | -
ketol-acid reductoisomerase (2-aceto-2-hydroxybutanoate) | (S)-2-acetyl-2-hydroxybutanoate + H+ + NADPH -> (2R,3R)-2,3-dihydroxy-3-methylpentanoate + NADP(+) | mitochondrion | 1.1.1.86 | RHTO_04566 | -
dihydroxy-acid dehydratase (2,3-dihydroxy-3-methylpentanoate) | (2R,3R)-2,3-dihydroxy-3-methylpentanoate -> (S)-3-methyl-2-oxopentanoate + H2O | mitochondrion | 4.2.1.9 | RHTO_06694 or RHTO_08062 | -
acetolactate synthase | H+ + 2 pyruvate -> 2-acetyllactic acid + carbon dioxide | mitochondrion | 2.2.1.6 | (RHTO_03988 and RHTO_03298) or RHTO_03298 | -
acetohydroxy acid isomeroreductase | 2-acetyllactic acid + H+ + NADPH -> (R)-2,3-dihydroxy-3-methylbutanoate + NADP(+) | mitochondrion | 1.1.1.86 | RHTO_04566 | -
dihydroxy-acid dehydratase (2,3-dihydroxy-3-methylbutanoate) | (R)-2,3-dihydroxy-3-methylbutanoate -> 3-methyl-2-oxobutanoate + H2O | mitochondrion | 4.2.1.9 | RHTO_06694 or RHTO_08062 | -
3-isopropylmalate dehydratase | (2R,3S)-3-isopropylmalate <-> 2-isopropylmaleic acid + H2O | cytoplasm | 4.2.1.33 | RHTO_07040 | -
2-isopropylmalate hydratase | 2-isopropylmaleic acid + H2O <-> 2-isopropylmalate | cytoplasm | 4.2.1.33 | RHTO_07040 | -
3-isopropylmalate dehydrogenase | (2R,3S)-3-isopropylmalate + NAD -> (2S)-2-isopropyl-3-oxosuccinate + H+ + NADH | cytoplasm | 1.1.1.85 | RHTO_07196 | -
2-oxo-4-methyl-3-carboxypentanoate decarboxylation | (2S)-2-isopropyl-3-oxosuccinate + H+ -> 4-methyl-2-oxopentanoate + carbon dioxide | cytoplasm | 2.6.1.42 | RHTO_05760 or RHTO_08045 | -
leucine transaminase | 2-oxoglutarate + L-leucine <-> 4-methyl-2-oxopentanoate + L-glutamate | cytoplasm | 2.6.1.42 | RHTO_05760 or RHTO_08045 | -
2-aminoadipate transaminase | 2-oxoadipic acid + L-glutamate <-> 2-oxoglutarate + L-2-aminoadipate | cytoplasm | 2.6.1.39, 2.6.1.57, 2.6.1.7 | RHTO_07353 | -
aspartate transaminase | 2-oxoglutarate + L-aspartate <-> L-glutamate + oxaloacetate | cytoplasm | 2.6.1.1 | RHTO_00425 or RHTO_01027 | -
isoleucine transaminase | 2-oxoglutarate + L-isoleucine <-> (S)-3-methyl-2-oxopentanoate + L-glutamate | cytoplasm | 2.6.1.42 | RHTO_05760 or RHTO_08045 | -
phenylalanine transaminase | 2-oxoglutarate + L-phenylalanine <-> keto-phenylpyruvate + L-glutamate | cytoplasm | 2.6.1.39, 2.6.1.57 | RHTO_00143 or RHTO_01136 or RHTO_07034 | -
tyrosine transaminase | 3-(4-hydroxyphenyl)pyruvate + L-glutamate <-> 2-oxoglutarate + L-tyrosine | cytoplasm | 2.6.1.39, 2.6.1.57 | RHTO_00143 or RHTO_01136 or RHTO_07034 | -
L-erythro-4-hydroxyglutamate:2-oxoglutarate aminotransferase | 2-oxoglutarate + erythro-4-hydroxy-L-glutamic acid -> 4-hydroxy-2-oxoglutarate + L-glutamate | cytoplasm | 2.6.1.1 | RHTO_00425 or RHTO_01027 | -
valine transaminase | 2-oxoglutarate + L-valine <-> 3-methyl-2-oxobutanoate + L-glutamate | cytoplasm | 2.6.1.42 | RHTO_05760 or RHTO_08045 | -
2-isopropylmalate synthase | 3-methyl-2-oxobutanoate + acetyl-CoA + H2O -> 2-isopropylmalate + coenzyme A + H+ | cytoplasm | 2.3.3.13 | RHTO_03109 | -
tryptophan transaminase | 2-oxoglutarate + L-tryptophan -> indole-3-pyruvate + L-glutamate | cytoplasm | 2.6.1.39, 2.6.1.57 | RHTO_00143 or RHTO_01136 or RHTO_07034 | -
aspartate kinase | ATP + L-aspartate -> 4-phospho-L-aspartate + ADP | cytoplasm | 2.7.2.4 | RHTO_08097 | -
aspartate-semialdehyde dehydrogenase | 4-phospho-L-aspartate + H+ + NADPH -> L-aspartate 4-semialdehyde + NADP(+) + phosphate | cytoplasm | 1.2.1.11 | RHTO_06811 | -
isocitrate dehydrogenase (NADP) | isocitrate + NADP(+) -> 2-oxoglutarate + carbon dioxide + NADPH | cytoplasm | 1.1.1.42 | RHTO_04315 | -
citrate synthase | acetyl-CoA + H2O + oxaloacetate -> citrate + coenzyme A + H+ | mitochondrion | 2.3.3.1 | RHTO_06406 or RHTO_06409 | -
citrate to cis-aconitate(3-) | citrate <-> cis-aconitate + H2O | mitochondrion | 4.2.1.3 | RHTO_00539 or RHTO_08030 | -
cis-aconitate(3-) to isocitrate | cis-aconitate + H2O <-> isocitrate | mitochondrion | 4.2.1.3 | RHTO_00539 or RHTO_08030 | -
isocitrate dehydrogenase (NAD+) | isocitrate + NAD -> 2-oxoglutarate + carbon dioxide + NADH | mitochondrion | 1.1.1.41 | RHTO_01289 or RHTO_01290 or RHTO_06717 | -
citrate to cis-aconitate(3-), cytoplasmic | citrate <-> cis-aconitate + H2O | cytoplasm | 4.2.1.3 | RHTO_00539 or RHTO_08030 | -
cis-aconitate(3-) to isocitrate | cis-aconitate + H2O <-> isocitrate | cytoplasm | 4.2.1.3 | RHTO_00539 or RHTO_08030 | -
homocitrate synthase | 2-oxoglutarate + acetyl-CoA + H2O -> coenzyme A + H+ + homocitrate | nucleus | 2.3.3.14 | RHTO_06979 | -
isocitrate dehydrogenase (NADP+), peroxisomal | isocitrate + NADP(+) -> 2-oxoglutarate + carbon dioxide + NADPH | peroxisome | 1.1.1.42 | RHTO_04315 | -
aspartate transaminase | 2-oxoglutarate + L-aspartate <-> L-glutamate + oxaloacetate | peroxisome | 2.6.1.1 | RHTO_00425 or RHTO_01027 | -
tyrosine transaminase | 3-(4-hydroxyphenyl)pyruvate + L-glutamate -> 2-oxoglutarate + L-tyrosine | peroxisome | 2.6.1.1 | RHTO_00425 or RHTO_01027 | -
L-erythro-4-hydroxyglutamate:2-oxoglutarate aminotransferase | 2-oxoglutarate + erythro-4-hydroxy-L-glutamic acid -> 4-hydroxy-2-oxoglutarate + L-glutamate | peroxisome | 2.6.1.1 | RHTO_00425 or RHTO_01027 | -
citrate synthase, peroxisomal | acetyl-CoA + H2O + oxaloacetate -> citrate + coenzyme A + H+ | peroxisome | 2.3.3.16 | RHTO_06406 or RHTO_06409 | -

Genes: RHTO_03988, RHTO_03298, RHTO_07353, RHTO_07040, RHTO_03109, RHTO_05318, RHTO_06406, RHTO_06409, RHTO_05760, RHTO_08045, RHTO_07196, RHTO_04566, RHTO_01392, RHTO_07003, RHTO_08097, RHTO_00425, RHTO_01027, RHTO_06811, RHTO_00539, RHTO_08030, RHTO_06694, RHTO_08062, RHTO_06979, RHTO_01289, RHTO_01290, RHTO_04315, RHTO_06717, RHTO_04103, RHTO_05134, RHTO_00143, RHTO_01136, RHTO_07034

Subsystem: 2-Oxocarboxylic acid metabolism